Organism: Homo sapiens

Regulation collected from pathway and interaction resources:
- Signalling regulators without a cited paper, each activates [this complex]: GAPDH [KEGG-MEDICUS]

Intercellular roles and location: intracellular, receptor

Target: RIPK1+TRAF2
Identifier: complex of Q12933_Q13546